MNXR112831: R09407

Reaction: aflatoxin B1 endo-8,9-oxide (MNXM15762) + NADP(+) (MNXM5) + H2O (WATER) = H(+) (MNXM1) + aflatoxin B1 (MNXM735258) + O2 (MNXM735438) + NADPH (MNXM738702)
Mass and charge balanced.
EC numbers: 1.14.14.1 (unspecific monooxygenase)

The same reaction in each source database:
- KEGG R09407: Aflatoxin B1 + Oxygen + NADPH + H+ <=> Aflatoxin B1-endo-8,9-epoxide + H2O + NADP+
- ModelSEED rxn16244 (R09407): NADPH + O2 + H+ + Aflatoxin B1 = H2O + NADP + Aflatoxin B1-endo-8,9-epoxide
- VMH HMR_7020: O2 + h + Nicotinamide adenine dinucleotide phosphate - reduced + aflatoxin B1 => Water + Nicotinamide adenine dinucleotide phosphate + Aflatoxin B1-Endo-8,9-Epoxide
